YdcR regulon
Serratia proteamaculans 568, RegPrecise 3

Regulator family: GntR/MocR
Regulator locus tag: Spro_2858
Regulog: YdcR - Enterobacteriales
Regulator type: Transcription factor
Size: 3 genes in 2 operons
Method: comparative genomics reconstruction; positions are relative to the first gene's start codon

Regulated operons:
Operon PF01654-PF02322
  Site: AACTGTTATATGAAA-(9)-AACTGTCACTATTAT at -137 (score 8)
  PF01654 (Spro_2859): Cytochrome d ubiquinol oxidase subunit I (EC 1.10.3.-)
  PF02322 (Spro_2860): Cytochrome d ubiquinol oxidase subunit II (EC 1.10.3.-)
Operon PF10777
  Site: AACTGATCTACCTGC-(9)-ACTTGTGTTAGTTTG at -53 (score 6.1)
  PF10777 (Spro_1865): Extracytoplasmic function sigma factor YlaC
